EC 1.13.11.79: aerobic 5,6-dimethylbenzimidazole synthase

Reaction catalysed:
- FMNH2 + O2 = dialurate + 5,6-dimethylbenzimidazole + D-erythrose 4-phosphate + H(+)
Other names: flavin reductase
Comments:
- The enzyme catalyzes a complex oxygen-dependent conversion of reduced flavin mononucleotide to form 5,6-dimethylbenzimidazole, the lower ligand of vitamin B12.
- This conversion involves many sequential steps in two distinct stages, and an alloxan intermediate that acts as a proton donor, a proton acceptor, and a hydride acceptor.
- The C-2 of 5,6-dimethylbenzimidazole is derived from C-1' of the ribityl group of FMNH2 and 2-H from the ribityl 1'-pro-S hydrogen.
- While D-erythrose 4-phosphate has been shown to be one of the by-products, the nature of the other product(s) has not been verified yet.
- Formerly EC 1.14.99.40.
Class: Oxidoreductases (EC 1.-.-.-) > Acting on single donors with incorporation of molecular oxygen (oxygenases). The oxygen incorporated need not be derived from O2 (EC 1.13.-.-) > With incorporation of two atoms of oxygen (EC 1.13.11.-)
Rhea reactions: FMNH2 + O2 = dialurate + 5,6-dimethylbenzimidazole + D-erythrose 4-phosphate + H(+) (RHEA:27345)

Swiss-Prot proteins (4 in 4 organisms):
- Rhizobium meliloti (strain 1021) (Ensifer meliloti) (Sinorhizobium meliloti): bluB (Q92PC8)
- Rhodobacter capsulatus (Rhodopseudomonas capsulata): bluB (P0CY55)
- Rhodobacter capsulatus (strain ATCC BAA-309 / NBRC 16581 / SB1003): bluB (D5AV14)
- Rhodospirillum rubrum (strain ATCC 11170 / ATH 1.1.1 / DSM 467 / LMG 4362 / NCIMB 8255 / S1): Rru_A3536 (Q2RNG5)
